trigonelline biosynthesis

Organisms with evidence: Glycine max, Pisum sativum
Source: MetaCyc

Identifier: PWY-5110
Pathway class: Pyrrolidine, Piperidine and Pyridine Alkaloid Biosynthesis
Expected taxonomic range: Magnoliopsida
Expected taxonomic range: Magnoliopsida
References: PMID 185134, 13790768, 14029718, 10923713, 6347195, 10777626, 3364975, 15837705

Summary:
General Background

Trigonelline, the N-methyl conjugate of nicotinic acid was first isolated from seeds of fenugreek (Trigonella foenum-graecum) [Jahns85] and has been found since in many other plant species including pea, hemp, coffee, soybean and potatoes [Fodor85]. Trigonelline is often classified as a pyridine alkaloid [Dewick97] [Seigler98]. As a direct derivative of nicotinic acid trigonelline belongs to the so-called 'pseudoalkaloids' which may be the reason that other authors do not list this compound as an alkaloid but rank it more generic among nitrogen containing compounds [Harborne93].

Trigonelline is regarded as a physiological active compound in plants inducing leaf movements [PMID 10777626], accumulating upon stress [Cho99] and acting as an osmoprotectant [Rajasekraran01]. Moreover, trigonelline has been found to function as a hormone that is involved in the control of the cell cycle in plants and animals. It was established that trigonelline was capable of promoting specific G2 cellular arrest [Tramontano82]. The molecular reason for that seems to be a specific interference of trigonelline with the DNA replication process causing an elongated cell cycle and impair root elongation [PMID 10923713]. The G2 cellular arrest caused by trigonelline was found to depend on the age of the organism. Older seedlings of Pisum sativum produce an unusual substituted pyrrole that has been identified as an endogenous control factor that could override trigonelline induced cellular arrest [Lynn87].

About This Pathway

The biosynthesis of trigonelline has been investigated in connection with nicotinic acid (niacin) biosynthesis and NAD recycling in plants (similar to NAD salvage pathway I and pyridine nucleotide cycling (plants)) [Arditti79] [Zheng04a]. The N-methylation of nicotinic acid forming trigonelline is catalyzed by the nicotinate N-methyltransferase (EC 2.1.1.7) which has been first investigated in seeds of Pisum sativum [PMID 13790768]. This enzyme was later purified and characterized demonstrating a high preference for nicotinic acid as substrate but not for nicotinamide which has been often observed with partially purified enzymes [PMID 3364975].

Trigonelline has long been considered as a metabolic dead-end product but continuous research revealed that this nicotinic acid conjugate rather constitutes a kind of a storage form of niacin which can be re-converted to nicotinic acid, hence feeding the pyridine nucleotide cycle [PMID 14029718] [PMID 6347195]. The conversion back to nicotinic acid is due to a demethylating activity which is predominantly non-oxidative [PMID 185134] but the responsible enzyme and the methyl group acceptor remains to be characterized. However, the relatively slow demethylation of trigonelline to nicotinate has caused doubt on the notion of trigonelline being a true storage compound [Upmeier88a]. Instead, it was proposed that the formation of trigonelline may rather represent the detoxification of excess nicotinate and nicotinamide released from the pyridine nucleotide cycle [PMID 15837705].

Reactions in order:
1. S-adenosyl-L-methionine + nicotinate => S-adenosyl-L-homocysteine + trigonelline (EC 2.1.1.7; NICOTINATE-N-METHYLTRANSFERASE-RXN)
   enzyme: nicotinate N-methyltransferase, gene not recorded
   enzyme: nicotinate N-methyltransferase, gene not recorded; inhibited by Hg2+, S-adenosyl-L-homocysteine (competitive), p-hydroxymercuribenzoate
